Reaction: H(+) + O2 + N-hydroxy-L-tetrahomomethionine + NADPH = NADP(+) + N,N-dihydroxy-L-tetrahomomethionine + H2O
Mass and charge balanced.
Compounds:
- H(+) (MNXM1; mnx:PROTON), H, charge 1, SMILES [H+]
- O2 (MNXM735438; chebi:15379), O2, charge 0, SMILES O=O
- N-hydroxy-L-tetrahomomethionine (MNXM736767; chebi:134668), C9H18NO3S, charge -1, SMILES CSCCCCCC[C@H](NO)C(=O)[O-]
- NADPH (MNXM738702; chebi:57783), C21H26N7O17P3, charge -4, SMILES NC(=O)C1=CN([C@@H]2O[C@H](COP(=O)([O-])OP(=O)([O-])OC[C@H]3O[C@@H](N4C=NC5=C4N=CN=C5N)[C@H](OP(=O)([O-])[O-])[C@@H]3O)[C@@H](O)[C@H]2O)C=CC1
- NADP(+) (MNXM5; chebi:58349), C21H25N7O17P3, charge -3, SMILES NC(=O)C1=CC=C[N+]([C@@H]2O[C@H](COP(=O)([O-])OP(=O)([O-])OC[C@H]3O[C@@H](N4C=NC5=C4N=CN=C5N)[C@H](OP(=O)([O-])[O-])[C@@H]3O)[C@@H](O)[C@H]2O)=C1
- N,N-dihydroxy-L-tetrahomomethionine (MNXM736687; chebi:134669), C9H18NO4S, charge -1, SMILES CSCCCCCC[C@@H](C(=O)[O-])N(O)O
- H2O (WATER; mnx:WATER), H2O, charge 0, SMILES [H]O[H]

The same reaction in each source database:
- ModelSEED: NADPH + O2 + H+ + N-hydroxy-tetrahomomethionine = H2O + NADP + N, N-dihydroxy-tetrahomomethionine

Names: RXN-13024.c
EC numbers: 1.14.13.-
Source identifiers: ModelSEED rxn23325
MetaNetX MNXR176563
